Organisms with evidence: Methanothermobacter thermautotrophicus str. Delta H, Aspergillus clavatus, Aeropyrum pernix, Aspergillus stellatus
Source: MetaCyc
The source copy stores no step order; order and directions below are inferred from shared metabolites.

Steps:
1. glycerone phosphate + NAD(P)H + H+ => sn-glycerol 1-phosphate + NAD(P)+ (EC 1.1.1.261)
   enzyme: glycerol-1-phosphate dehydrogenase [Methanothermobacter thermautotrophicus], encoded by egsA (MTH_610); activated by Zn2+ (allosteric), K+ (allosteric)
2. isopentenyl diphosphate + geranylgeranyl diphosphate => geranylfarnesyl diphosphate + diphosphate (EC 2.5.1.81)
   enzyme: geranylfarnesyl diphosphate synthase, gene not recorded (protein stellata-2,6,19-triene synthase); cofactors: Mg2+
   enzyme: geranylgeranyl diphosphate prenyltransferase [Aspergillus clavatus], encoded by OC (ACLA_076850); cofactors: Mg2+
   enzyme: geranylfarnesyl diphosphate synthase [Aeropyrum pernix], encoded by fgs (Q9UWR6)
   enzyme: geranylgeranyl diphosphate prenyltransferase [Aspergillus stellatus], encoded by Stl-SS
3. geranylfarnesyl diphosphate + sn-glycerol 1-phosphate => sn-3-(O-farnesylgeranyl)glycerol 1-phosphate + diphosphate (EC 2.5.1.155)
   enzyme: geranylfarnesylglyceryl phosphate synthase, gene not recorded
   follows step 1
4. geranylfarnesyl diphosphate + sn-3-(O-farnesylgeranyl)glycerol 1-phosphate => 2,3-bis-O-geranylfarnesyl-sn-glycerol 1-phosphate + diphosphate (EC 2.5.1.156)
   enzyme: (S)-2,3-di-O-farnesylgeranylglyceryl synthase, gene not recorded
   follows step 2
5. 2,3-bis-O-geranylfarnesyl-sn-glycerol 1-phosphate + 20 reduced ferredoxin [iron-sulfur] cluster + 20 H+ => 2,3-bis-O-sesterterpanyl-sn-glycerol 1-phosphate + 20 oxidized ferredoxin [iron-sulfur] cluster (EC 1.3.7.M2)
   enzyme: 2,3-bis-O-farnesylgeranyl-sn-glycero-phospholipid reductase, gene not recorded
6. 2,3-bis-O-sesterterpanyl-sn-glycerol 1-phosphate + CTP + H+ => CDP-2,3-bis-O-sesterterpanyl-sn-glycerol + diphosphate (EC 2.7.7.67)
   enzyme: CDP-archaeol synthase, gene not recorded
7. CDP-2,3-bis-O-sesterterpanyl-sn-glycerol + 1D-myo-inositol 3-monophosphate => 2,3-bis-O-sesterterpanyl-sn-glycero-1-phospho-1'-myo-inositol 3-phosphate + CMP + H+ (EC 2.7.8.39)
   enzyme: archaetidylinositol phosphate synthase, gene not recorded
8. 2,3-bis-O-sesterterpanyl-sn-glycero-1-phospho-1'-myo-inositol 3-phosphate + H2O => 2,3-bis-O-sesterterpanyl-sn-glycero-1-phospho-1'-myo-inositol + phosphate (EC 3.1.3.64)
   no enzyme is linked to this step in the database
9. UDP-α-D-glucose + 2,3-bis-O-sesterterpanyl-sn-glycero-1-phospho-1'-myo-inositol => 2,3-bis-O-sesterterpanyl-sn-glycero-1-phospho-1'-(2'-O-alpha-D-glucosyl)-myo-inositol + UDP + H+ (EC 2.4.1.-)
   no enzyme is linked to this step in the database
10. 2,3-bis-O-geranylfarnesyl-sn-glycerol 1-phosphate + CTP + H+ => CDP-2,3-bis-O-geranylfarnesyl-sn-glycerol + diphosphate (EC 2.7.7.67)
   enzyme: CDP-archaeol synthase, gene not recorded
   follows step 4

Genes (4): egsA, OC, fgs, Stl-SS

Pathway name: C25,25 CDP-archaeol biosynthesis

Identifier: PWY-8365
Synonyms: CDP-C25,25 diether lipid biosynthesis
Pathway class: Phospholipid Biosynthesis
Expected taxonomic range: Archaea
